Pathway figure: Mechanisms involved in initiation, perpetuation, and resolution of inflammatory responses
Paper: Inflammation and its resolution and the musculoskeletal system. Jiri Gallo, et al. J Orthop Translat. 2017 Jul;10:52-67. PMC5541893, Figure 3
Possible Homo sapiens genes, matched automatically to the figure's text: FPR2, AR, ANXA1, TH, MPO, S100A8

Caption: Mechanisms involved in initiation, perpetuation, and resolution of inflammatory responses. The immune response is initially induced by triggers (inducers) DAMPs and PAMPs sensed by tissue resident macrophages and other cells such as mast cells and NK cells (Ia) to resolve the trigger locally. If the injury or infection is not resolved locally by resident cells continuous increase in production of proinflammatory cytokines, chemokines, vasoactive amines, and proinflammatory lipid mediators contribute to attraction of inflammatory monocytes and neutrophils from peripheral circulation (Ib). Monocytes differentiate under initial inflammatory conditions to inflammatory macrophages (M1), which contribute to elimination of the initial trigger (injury, infection, etc.) together with neutrophils (Ic). Under active inflammation, hypoxia develops and supports further attraction of neutrophils. As part of the trigger elimination process, neutrophils release their nucleic DNA and other cytoplasmic components in the process called NETosis, which contributes to pathogen elimination but also to further attraction of next waves of neutrophils (Id). The local inflammatory environment is sensed also by the peripheral nervous system (n. vagus) as part of a neural circuit activated by cytokines, etc., known as the inflammatory reflex. Several factors, which initially contribute to the development of the inflammatory response, later contribute to resolution of inflammation as shown in the lower part of the scheme. Neutrophil microvesicles concentration-dependently blocks production of proinflammatory mediators in macrophages and NK cells probably with contribution of the macrophage-expressed phosphatidylserine receptor and further induces local production of anti-inflammatory TGF-β and IL-10 by dendritic cells and macrophages. Neutrophil microvesicles may also exhibit their anti-inflammatory function directly by their components such as phosphatidic acid (PA), docosahexaenoic acid (DHA) d5-17-HDHA, and d5-14-HDHA, which are biosynthetic pathway markers of resolvins and maresin, AnxA1, S100A8, etc. PA exhibits inflammation resolving activities when hydrolysed by sPLA2 into lysophosphatidic acid (Ra). The nervous system contributes to resolution of inflammation by the inflammatory reflex consisting in the production of (1) noradrenalin, which acts upon T cells leading to production of immunosuppressive acetylcholine, and (2) Netrin-1, which together with acetylcholine contributes to changes in lipid mediator production from proinflammatory prostaglandins, thromboxanes, and leucotrienes to anti-inflammatory lipoxins, resolvins, maresins, protectins, etc. (Rb). Hypoxia, initially supporting the inflammation development, induces the blockage of neutrophils influx through Netrin-1 produced by endothelial cells in the later phases of inflammation and stimulates Th cells for extracellular release of anti-inflammatory-acting adenosine, which contribute to macrophage polarisation towards anti-inflammatory M2. Hypoxia is sensed through Hif-1α (Rc). During resolution of inflammation, apoptotic cells exposing AnxA1 and PS are engulfed by efferocytosis (Rd), which is further stimulated by resolvins and lipoxins and induces polarisation of macrophages towards M2. Phagocytosis of apoptotic neutrophils induces egress of macrophages to draining lymph nodes (Re). Egress of cells from the inflammatory site is supported also by eosinophil-produced lipoxin A4. Another mechanism contributing to the resolution of inflammation consists in exaggerated NETosis leading to aggregation of NETs (AggNETs). Aggregated NETs degrade inflammatory cytokines, dismantle chemokine and cytokine gradients, and suppress further neutrophil recruitment (Rf). During the resolution phases, the influx of neutrophils from the bloodstream is further inhibited by released AnxA1, a resolvin acting upon FPR2/ALX receptor (Rg). AA = arachidonic acid; AC = apoptotic cell; AggNETs = aggregated NETs; AnxA1 = annexin A1; AR = adenosine receptor; d5-17-HDHA = 17-hydroxydocosahexaenoic acid; DAMP = danger-associated molecular patterns; DC = dendritic cell; DHA = docosahexaenoic acid; EPA = eicosapentaenoic acid; FPR2/ALX = formyl peptide receptor 2; Hif-1α = hypoxia inducible factor 1; IFN = interferon; IL = interleukin; MCP = monocyte chemoattractant protein; MIP = macrophage inflammatory protein; Mono = monocyte; MPO = myeloperoxidase; NET = neutrophil extracellular trap; Neu = neutrophil; NK = natural killer; PA = phosphatidic acid; PAMP = pathogen-associated molecular pattern; PLA2 = secreted phospholipase A2; PS = phosphatidylserine; sPLA = secretory phospholipase A2; TGF = transforming growth factor; Th = T helper cell; TNF = tumor necrosis factor.
